Aminopeptidase O (gene AOPEP, UniProt Q8N6M6, HMDBP09233); also called AP-O

Organism: Homo sapiens
Type: enzyme
EC: 3.4.11.-
Location: Cytoplasm (Potential)
General function: Involved in binding
Specific function: Aminopeptidases catalyze the hydrolysis of amino acid residues from the N-terminus of peptide or protein substrates. Able to cleave angiotensin III to generate angiotensin IV, a bioactive peptide of the renin-angiotensin pathway. Not able to cleave angiotensin I and angiotensin II. May play a role in the proteolytic processing of bioactive peptides in tissues such as testis and heart
Domains: Peptidase_M1 (PF01433), Leuk-A4-hydro_C (PF09127)

Associated metabolites:
Angiotensin III

Gene Ontology:
Function: metallopeptidase activity; peptidase activity, acting on l-amino acid peptides; peptidase activity; zinc ion binding; transition metal ion binding; ion binding; hydrolase activity; catalytic activity; binding; metal ion binding; cation binding
Process: leukotriene biosynthetic process; protein metabolic process; proteolysis; unsaturated fatty acid metabolic process; icosanoid metabolic process; leukotriene metabolic process; macromolecule metabolic process; fatty acid metabolic process; monocarboxylic acid metabolic process; carboxylic acid metabolic process; oxoacid metabolic process; organic acid metabolic process; cellular metabolic process; metabolic process

References:
PMID 14702039, PMID 15489334, PMID 15164053, PMID 15687497